cupric acetate
Mus musculus, Comparative Toxicogenomics Database, MeSH C015092

Interactions in context:
- [cupric acetate co-treated with Oxyquinoline] results in increased expression of EGR1 mRNA (PMID 10487485)
- [cupric acetate co-treated with Oxyquinoline] results in increased expression of FOS mRNA (PMID 10487485)
- [cupric acetate co-treated with Oxyquinoline] results in increased expression of JUN mRNA (PMID 10487485)

Effects on cell and tissue processes:
- [cupric acetate co-treated with Oxyquinoline] results in increased apoptotic DNA fragmentation, in Hybridomas (PMID 10487485)
- Acetylcysteine inhibits the reaction [[cupric acetate co-treated with Oxyquinoline] results in increased apoptotic process], in Hybridomas (PMID 10487485)
- [cupric acetate co-treated with Oxyquinoline] results in increased apoptotic process, in Hybridomas (PMID 10487485)
- [[cupric acetate co-treated with Oxyquinoline] results in increased apoptotic process] which results in increased expression of EGR1 mRNA, in Hybridomas (PMID 10487485)
